Data on one enzyme class from the literature (BRENDA) (part 1 of 2)
Reaction: S-adenosyl-L-methionine + uracil54 in tRNA = S-adenosyl-L-homocysteine + 5-methyluracil54 in tRNA
Reaction and mechanism in Escherichia coli: S-adenosyl-L-methionine + uracil54 in tRNA = S-adenosyl-L-homocysteine + 5-methyluracil54 in tRNA (catalytic mechanism) [Gustafsson 1993, Santi 1987, Gu 1996a, Gu 1996b]; S-adenosyl-L-methionine + uracil54 in tRNA = S-adenosyl-L-homocysteine + 5-methyluracil54 in tRNA (kinetic, sequential mechanism) [Shugart 1978]; S-adenosyl-L-methionine + uracil54 in tRNA = S-adenosyl-L-homocysteine + 5-methyluracil54 in tRNA (steric course of methyl transfer) [Kealey 1991, Kealey 1994a]; S-adenosyl-L-methionine + uracil54 in tRNA = S-adenosyl-L-homocysteine + 5-methyluracil54 in tRNA (single SN2 displacement mechanism) [Kealey 1991, Kealey 1994a]; S-adenosyl-L-methionine + uracil54 in tRNA = S-adenosyl-L-homocysteine + 5-methyluracil54 in tRNA (detailed chemical and enzymatic mechanism) [Kealey 1994a]; S-adenosyl-L-methionine + uracil54 in tRNA = S-adenosyl-L-homocysteine + 5-methyluracil54 in tRNA catalytic mechanism [Kealey 1995]; S-adenosyl-L-methionine + uracil54 in tRNA = S-adenosyl-L-homocysteine + 5-methyluracil54 in tRNA steric course of methyl transfer [Kealey 1995]
Natural substrates and products in Escherichia coli: S-adenosyl-L-methionine + uridine54 in tRNA -> S-adenosyl-L-homocysteine + 5-methyluridine54 in tRNA (tRNA modifying enzyme) [Greenberg 1980, Santi 1987, Ny 1988, Kealey 1991, Guenther 1994, Sengupta 2000]; S-adenosyl-L-methionine + uridine54 in tRNA -> S-adenosyl-L-homocysteine + 5-methyluridine54 in tRNA (in vivo present both as 42 kDa polypeptide and as covalent TrmA/RNA complex, to equal amounts, both with methylating activity, in vivo the m5U54 modification confers a small selective growth advantage, two different catalytic activities: synthesis of m5U54 and an unknown essential function, may be associated with binding RNA, either during a maturation process of the rRNA and/or tRNA or as a regulatory device during the assembly and maturation of the translational apparatus such as an RNA chaperone) [Gustafsson 1993]; S-adenosyl-L-methionine + uridine54 in tRNA -> S-adenosyl-L-homocysteine + 5-methyluridine54 in tRNA (specific reaction in maturation of tRNA; product: ribothymidine is the most common methylated nucleoside found in tRNA, it occurs in all tRNAs of the organism) [Shugart 1978]; S-adenosyl-L-methionine + uridine54 in tRNA -> S-adenosyl-L-homocysteine + 5-methyluridine54 in tRNA (involved in biosynthesis of all tRNA chains, association of enzyme to tRNA may be of regulatory significance) [Ny 1988]; S-adenosyl-L-methionine + uridine54 in tRNA -> S-adenosyl-L-homocysteine + 5-methyluridine54 in tRNA (specific inhibition of enzyme by ethionine in vivo) [Tscherne 1978]; S-adenosyl-L-methionine + uridine54 in tRNA -> S-adenosyl-L-homocysteine + 5-methyluridine54 in tRNA (enzyme-tRNA complexes may exist as dihydrouridine intermediates and may serve as reservoirs of RUMT-tRNA complexes primed for methylation) [Kealey 1994a]; S-adenosyl-L-methionine + uridine54 in tRNA -> S-adenosyl-L-homocysteine + 5-methyluridine54 in tRNA (primary function of nucleoside modification within the tRNA anticodon loop is to negate potential canonical base pairs that would close the loop and, thereby, hinder codon binding) [Guenther 1994]; S-adenosyl-L-methionine + tRNA containing uridine at position 54 -> S-adenosyl-L-homocysteine + tRNA containing ribothymidine at position 54 [Urbonavicius 2007, Alian 2008]
Substrates and products in Escherichia coli: S-adenosyl-L-methionine + uridine54 in tRNA -> S-adenosyl-L-homocysteine + 5-methyluridine54 in tRNA (methyl group acceptor: methyl-deficient tRNA from E. coli) [Hurwitz 1964a]; S-adenosyl-L-methionine + uridine54 in tRNA -> S-adenosyl-L-homocysteine + 5-methyluridine54 in tRNA (methyl group acceptor: tRNA from Micrococcus lysodeikticus) [Hurwitz 1964a]; not as methyl group acceptors: methyl-deficient DNA from E. coli, polyadenylic acid, polycytidylic acid, polyuridylic acid, polyinosinic acid, copolymers of adenylic acid and uridylic acid and of guanylic acid and cytidylic acid, tobacco mosaic viral RNA, turnip yellow mosaic viral RNA, RNA from bacteriophage f2, CMP, AMP, UMP, GMP, rRNA [Hurwitz 1964b]; S-adenosyl-L-methionine + uracil54 in methyl deficient tRNA from E. coli -> ? [Hurwitz 1964b]; S-adenosyl-L-methionine + uridine54 in tRNA => S-adenosyl-L-homocysteine + 5-methyluridine54 in tRNA (methyl group acceptor: methyl-deficient tRNA from E. coli) [Hurwitz 1964b]; S-adenosyl-L-methionine + uridine54 in tRNA => S-adenosyl-L-homocysteine + 5-methyluridine54 in tRNA (highly specific for tRNA and S-adenosyl-L-methionine, cannot be replaced by methionine plus ATP, formaldehyde plus tetrahydrofolic acid, methylcobalamin and methyltetrahydrofolic acid) [Hurwitz 1964b]; S-adenosyl-L-methionine + uridine54 in tRNA => S-adenosyl-L-homocysteine + 5-methyluridine54 in tRNA (extend of methylation is directly proportional to the amount of tRNA added, 0.5% of nucleotide residues are methylated) [Hurwitz 1964b]; S-adenosyl-L-methionine + uridine54 in tRNA -> S-adenosyl-L-homocysteine + 5-methyluridine54 in tRNA (S-adenosyl-L-methionine/S-adenosyl-L-homocysteine binding site, terminal NH2-group of the amino acid moiety is nessecary for activity) [Shugart 1979]; poor acceptors: tRNAs from spinach chloroplasts, Dictyostelium discoideum vegetative stage, Bacillus subtilis and Anacystis nidulans, unfractionated E. coli tRNA [Greenberg 1980]; S-adenosyl-L-methionine + uracil54 in wheat germ tRNA1-Gly -> S-adenosyl-L-homocysteine + 5-methyluracil54 in in wheat germ tRNA1-Gly [Greenberg 1980]; S-adenosyl-L-methionine + uridine54 in tRNA -> S-adenosyl-L-homocysteine + 5-methyluridine54 in tRNA (tRNAs from wheat germ are the best substrates; product: formation of 5-methyluridine) [Greenberg 1980]; S-adenosyl-L-methionine + uridine54 in tRNA -> S-adenosyl-L-homocysteine + 5-methyluridine54 in tRNA (methyl group acceptors: a variety of tRNA substrates including prokaryotic, eukaryotic, mitochondrial and chloroplastic tRNAs, wheat germ tRNA1Gly, bovine liver tRNAVal, Dictyostelium discoideum vegetative stage mitochondrial tRNA and rabbit liver tRNA, methylates E. coli tRNAs at a specific U residue 23 nucleotides from the 3 end; product: formation of 5-methyluridine) [Greenberg 1980]
Substrates and products in Escherichia coli: S-adenosyl-L-methionine + uridine54 in tRNA -> S-adenosyl-L-homocysteine + 5-methyluridine54 in tRNA (high substrate specificity, methyl group acceptors: wheat germ tRNA1Gly, tRNA2Gly, E. coli tRNA1Ala; product: formation of 5-methyluridine) [Greenberg 1979]; enzyme is present as 42 kDa native protein or as 2 different covalent TrmA/RNA complexes, with TrmA as a 54 kDa and a 62 kDa polypeptide, respectively, RNA is a subset of undermodified tRNA species as well as the 3’ terminus of 16S rRNA, RNA does not affect enzyme activity [Gustafsson 1993]; S-adenosyl-L-methionine + uridine54 in tRNA -> S-adenosyl-L-homocysteine + 5-methyluridine54 in tRNA (enzyme transfers methyl group to uridine in position 54 of the TPsi-loop of all E. coli tRNA species, requires the TPsi-arm and, most specifically, the bases U54-U55-C56-Pu57-A58 for tRNA recognition; product: formation of 5-methyluridine) [Gustafsson 1993]; S-adenosyl-L-methionine + uridine54 in tRNA -> S-adenosyl-L-homocysteine + 5-methyluridine54 in tRNA (methyl group acceptor: tRNA from E. coli; product: formation of 5-methyluridine) [Gustafsson 1993]; S-adenosyl-L-methionine + uracil54 in methyl deficient tRNA -> ? [Shugart 1978]; S-adenosyl-L-methionine + uridine54 in tRNA -> S-adenosyl-L-homocysteine + 5-methyluridine54 in tRNA (methyl group acceptor: methyl-deficient tRNA from E. coli; product: one ribothymidine per tRNA molecule, always at the 23rd nucleotide from the 3 end) [Shugart 1978]; S-adenosyl-L-methionine + uridine54 in tRNA -> S-adenosyl-L-homocysteine + 5-methyluridine54 in tRNA (tRNA and S-adenosyl-L-methionine have separate and independent binding sites; product: one ribothymidine per tRNA molecule, always at the 23rd nucleotide from the 3 end) [Shugart 1978]; enzyme also catalyzes an S-adenosyl-L-methionine-independent exchange reaction between [5-3H]-Urd-labeled substrate tRNA and protons of water at 1% of the normal methylation reaction rate, mechanism [Santi 1987, Kealey 1994a]; S-adenosyl-L-methionine + uridine54 in tRNA -> S-adenosyl-L-homocysteine + 5-methyluridine54 in tRNA (5-methylation of U in the TPsiC-loop) [Santi 1987]; S-adenosyl-L-methionine + uridine54 in tRNA -> S-adenosyl-L-homocysteine + 5-methyluridine54 in tRNA (methyl group acceptor: m5U-deficient tRNA from E. coli GB1-5-39) [Santi 1987]; S-adenosyl-L-methionine + uracil54 in 11mer of the T-arm of E. coli tRNA1-Val -> S-adenosyl-L-homocysteine + 5-methyluracil54 in 11mer of the T-arm of E. coli tRNA1-Val [Gu 1991, Gu 1996b]
Substrates and products in Escherichia coli: S-adenosyl-L-methionine + uracil54 in 17mer of the T-arm of E. coli tRNA1-Val -> S-adenosyl-L-homocysteine + 5-methyluracil54 in 17mer of the T-arm of E. coli tRNA1-Val [Gu 1991, Gu 1996b]; S-adenosyl-L-methionine + uracil54 in yeast tRNA1-Phe -> S-adenosyl-L-homocysteine + 5-methyluracil54 in yeast tRNA1-Phe [Gu 1991]; S-adenosyl-L-methionine + uridine54 in tRNA -> S-adenosyl-L-homocysteine + 5-methyluridine54 in tRNA (methyl group acceptors: E. coli tRNA1Val, 17-oligomer and 11-oligomer of the T-arm of tRNA1Val, essential sequence for tRNA binding: within the T-arm, composed of 7-base T-loop and 5-base pair stem, includes position 52 of T-stem, the T-loop and extends to the 3'-acceptor end, methylation site at U54) [Gu 1991]; S-adenosyl-L-methionine + uridine54 in tRNA -> S-adenosyl-L-homocysteine + 5-methyluridine54 in tRNA (methyl group acceptor: unmodified yeast tRNAPhe) [Gu 1991, Gu 1996a, Guenther 1994, Gu 1996b]; S-adenosyl-L-methionine + uridine54 in tRNA -> S-adenosyl-L-homocysteine + 5-methyluridine54 in tRNA (methyl group acceptors: E. coli tRNAPhe, tRNAVal) [Gu 1991]; enzyme is present as 42 kDa native protein or as 48-57 kDa RNA-protein complex, RNA is not essential, but may increase enzyme activity [Ny 1988]; S-adenosyl-L-methionine + uridine54 in tRNA -> S-adenosyl-L-homocysteine + 5-methyluridine54 in tRNA (methyl group acceptor: m5U-deficient tRNA from E. coli GB1-5-39; product: formation of 5-methyluridine in position 54 of tRNA, in the TPsiC sequence in loop IV) [Ny 1988]; S-adenosyl-L-methionine + uridine54 in tRNA -> S-adenosyl-L-homocysteine + 5-methyluridine54 in tRNA (enzyme is normally tightly associated with the tRNA; product: formation of 5-methyluridine in position 54 of tRNA, in the TPsiC sequence in loop IV) [Ny 1988]; S-adenosyl-L-methionine + uridine54 in tRNA -> S-adenosyl-L-homocysteine + 5-methyluridine54 in tRNA (methyl group acceptor: m5U-deficient tRNA from E. coli GB1-5-39; product: methylates 5-carbon of U in position 54 of tRNA, product is ribothymidine, which is invariant in the TPsiC loop) [Kealey 1991]; S-adenosyl-L-methionine + uridine54 in tRNA -> S-adenosyl-L-homocysteine + 5-methyluridine54 in tRNA (methyl group acceptor: thymine-deficient tRNA from E. coli trmA-mutant) [Tscherne 1978]; S-adenosyl-L-methionine + uridine54 in tRNA -> S-adenosyl-L-homocysteine + 5-methyluridine54 in tRNA (methyl group acceptor: thymine-deficient tRNA from E. coli) [Tscherne 1978]; detailed mechanism, Cys-324 is the nucleophilic catalyst of enzyme, involves SN2 attack of C5 of U54 on the methyl group of AdoMet [Kealey 1994a]
Substrates and products in Escherichia coli: up to 50% of enzyme is covalently bound to various tRNA species, including several tRNAs at the 3 end of 16S rRNA [Kealey 1994a]; S-adenosyl-L-methionine + uridine54 in tRNA -> S-adenosyl-L-homocysteine + 5-methyluridine54 in tRNA (methyl group acceptor: methyl-deficient tRNA from E. coli; product: methylates 5-carbon of U in position 54 of tRNA, product is ribothymidine, which is invariant in the TPsiC loop) [Kealey 1994a]; S-adenosyl-L-methionine + uridine54 in tRNA -> S-adenosyl-L-homocysteine + 5-methyluridine54 in tRNA (tRNA recognition; product: methylates 5-carbon of U in position 54 of tRNA, product is ribothymidine, which is invariant in the TPsiC loop) [Kealey 1994a]; S-adenosyl-L-methionine + uridine54 in tRNA -> S-adenosyl-L-homocysteine + 5-methyluridine54 in tRNA methylates 5-carbon of U in position 54 of tRNA, product is ribothymidine, which is invariant in the TPsiC loop [Kealey 1994b]; S-adenosyl-L-methionine + uracil54 in yeast tRNA-Phe -> S-adenosyl-L-homocysteine + 5-methyluracil54 in yeast tRNA-Phe [Gu 1996a, Sengupta 2000, Gu 1996b]; S-adenosyl-L-methionine + uracil54 in yeast tRNA1-Phe <=> S-adenosyl-L-homocysteine + 5-methyluracil54 in yeast tRNA1-Phe [Gu 1996a, Gu 1996b]; S-adenosyl-L-methionine + uridine54 in tRNA methyl group acceptors: small RNA oligomers corresponding to the T-arm of tRNA, 17-oligomer; products: S-adenosyl-L-homocysteine + 5-methyluridine54 in tRNA formation of 5-methyluridine in position 54 of tRNA, in the TPsiC sequence in loop IV [Kealey 1995]; S-adenosyl-L-methionine + uridine54 in tRNA methyl group acceptor: tRNA from E. coli; products: S-adenosyl-L-homocysteine + 5-methyluridine54 in tRNA formation of 5-methyluridine in position 54 of tRNA, in the TPsiC sequence in loop IV [Kealey 1995]; S-adenosyl-L-methionine + uridine54 in tRNA methylates U54 in the TPsiC-loop of tRNA; products: S-adenosyl-L-homocysteine + 5-methyluridine54 in tRNA formation of 5-methyluridine in position 54 of tRNA, in the TPsiC sequence in loop IV [Kealey 1995]; enzyme also catalyzes exchange of tritium of [3H]-Ura-16S rRNA and protons of water [Gu 1994]; S-adenosyl-L-methionine + 16S rRNA -> S-adenosyl-L-homocysteine + 16S rRNA containing thymine (methyl group acceptor: E. coli 16S rRNA, site of methylation is U788 which is within a 9-base loop of a predicted stem-loop structure, mechanism is proposed to involve formation of a covalent, reversible Michael adduct with the target U788, poor substrate: methylation of 16S rRNA 40fold slower than of tRNAPhe; product: in vitro product m5U is not normally found in wild-type 16S rRNA, U788 is not highly methylated in vivo, 1 mol m5U per mol of 16S rRNA) [Gu 1994]
Substrates and products in Escherichia coli: S-adenosyl-L-methionine + uridine54 in tRNA -> S-adenosyl-L-homocysteine + 5-methyluridine54 in tRNA (substrate consensus sequence for the T-arm of tRNA consists of a 2-5 base-pair stem and a 7-base loop) [Gu 1994, Gu 1996b]; S-adenosyl-L-methionine + uridine54 in tRNA -> S-adenosyl-L-homocysteine + 5-methyluridine54 in tRNA (methylates U54 in the TPsiC-loop of tRNA) [Gu 1994]; S-adenosyl-L-methionine + DNA analog of the T-stem/loop domain of yeast tRNAPhe -> S-adenosyl-L-homocysteine + DNA analog of the T-stem/loop domain of yeast tRNAPhe containing thymine (DNA analog of the T-stem/loop domain of yeast tRNAPhe composed of d(A,U,G,C) is also a substrate, slow methylation of tDNAPheT) [Guenther 1994]; S-adenosyl-L-methionine + uracil54 in unmodified T-stem/loop domain of yeast tRNA-Phe -> S-adenosyl-L-homocysteine + 5-methyluracil54 in unmodified T-stem/loop domain of yeast tRNA-Phe [Guenther 1994]; S-adenosyl-L-methionine + uridine54 in tRNA -> S-adenosyl-L-homocysteine + 5-methyluridine54 in tRNA (methyl group acceptors: unmodified T-stem/loop domain of yeast tRNAPhe, methyl-deficient tRNA from E. coli C6 rel met- cys-, riboT-deficient tRNA from E. coli TrmA- is a specific substrate for U54 methylation, enzyme recognizes almost all tRNAs) [Guenther 1994]; S-adenosyl-L-methionine + uracil54 in unmodified yeast tRNA-Phe TPsiC-stem and loop heptadecamer -> S-adenosyl-L-homocysteine + 5-methyluracil54 in unmodified yeast tRNA-Phe TPsiC-stem and loop heptadecamer [Sengupta 2000]; S-adenosyl-L-methionine + uridine54 in tRNA -> S-adenosyl-L-homocysteine + 5-methyluridine54 in tRNA (methyl group acceptors: methyl-deficient and T-deficient E. coli tRNA, enzyme recognizes and methylates TSL: a minimal unmodified yeast tRNAPhe TPsiC-stem and loop heptadecamer, composed of a 5 bp stem and seven-membered loop, recognition determinants are contained within the sequence, modification and secondary structure of TSL, enzyme is sensitive to conformational perturbations at or adjacent to the methylation site, positions 54 and 55; product: formation of 5-methyluridine in position 54 of tRNA, in the TPsiC sequence in loop IV) [Sengupta 2000]; S-adenosyl-L-methionine + uridine54 in tRNA -> S-adenosyl-L-homocysteine + 5-methyluridine54 in tRNA (methylates U54 in the TPsiC-loop of tRNA; product: formation of 5-methyluridine in position 54 of tRNA, in the TPsiC sequence in loop IV) [Sengupta 2000]; S-adenosyl-L-methionine + 16S rRNA -> S-adenosyl-L-homocysteine + 16S rRNA containing thymine (unmodified E. coli 16S rRNA can be methylated at U788) [Gu 1996b]
Substrates and products in Escherichia coli: S-adenosyl-L-methionine + uracil54 in unmodified E. coli tRNA1-Val -> S-adenosyl-L-homocysteine + 5-methyluracil54 in unmodified E. coli tRNA1-Val [Gu 1996b]; S-adenosyl-L-methionine + uridine54 in tRNA -> S-adenosyl-L-homocysteine + 5-methyluridine54 in tRNA (tRNA recognition reside in the 3-dimensional structure of the 7-member T-loop rather than in its primary structure, base composition of the T-stem is also unimportant, only U54 and C56 are essential for activity, tRNA binding causes a conformational change of tRNA to expose the modification site in the T-arm) [Gu 1996b]; S-adenosyl-L-methionine + uridine54 in tRNA -> S-adenosyl-L-homocysteine + 5-methyluridine54 in tRNA (methyl group acceptor: tRNA from E. coli) [Gu 1996b]; S-adenosyl-L-methionine + uridine54 in tRNA -> S-adenosyl-L-homocysteine + 5-methyluridine54 in tRNA (methyl group acceptors: E. coli tRNA1Val, 17-mer analog of the T-arm from tRNA1Val) [Gu 1996b]; S-adenosyl-L-methionine + uridine54 in tRNA -> S-adenosyl-L-homocysteine + 5-methyluridine54 in tRNA (tRNA recognition) [Gu 1996b]; S-adenosyl-L-methionine + uridine54 in tRNA -> S-adenosyl-L-homocysteine + 5-methyluridine54 in tRNA (methylation of U54) [Gu 1996b]
Cofactors in Escherichia coli: S-adenosyl-L-methionine [Hurwitz 1964a, Hurwitz 1964b, Shugart 1979, Greenberg 1980, Greenberg 1979, Gustafsson 1993, Shugart 1978, Santi 1987, Gu 1991, Kealey 1991, Tscherne 1978, Kealey 1994b, Gu 1996a, Kealey 1995, Gu 1994, Guenther 1994, Sengupta 2000, Gu 1996b, Urbonavicius 2007, Alian 2008]; S-adenosyl-L-methionine (uses S-adenosyl-L-methionine as cofactor) [Ny 1988, Kealey 1994a]
Metals and ions in Escherichia coli: Ca2+ (activates) [Hurwitz 1964b]; Mg2+ (in presence of Mg2+ 4fold increase of activity) [Hurwitz 1964b]; Mn2+ (activates) [Hurwitz 1964b]; ammonium acetate (30% activation at 50 mM) [Greenberg 1980]; Mg2+ (slight activation) [Shugart 1978]; not activated by NH4+ [Shugart 1978]; Mg2+ (activates at 10 mM) [Ny 1988]; no require of cations [Ny 1988]
Activators (+) in Escherichia coli: 2-mercaptoethanol (activates) [Hurwitz 1964b]; spermine (slight activation) [Hurwitz 1964b]; spermidine (slight activation at 20 mM in presence of 50 mM ammonium acetate) [Greenberg 1980]; dithiothreitol (activates) [Ny 1988]; glutathione (activates) [Ny 1988]; putrescine (activates, inhibitory at optimal Mg2+ concentration) [Ny 1988]; spermidine (activates, inhibitory at optimal Mg2+ concentration) [Ny 1988]
Inhibitors (-) in Escherichia coli: not inhibited by spermine, adenosine, L-homocysteine, snake venom phosphodiesterase [Hurwitz 1964b]; Ni2+ [Hurwitz 1964b]; p-hydroxymercuribenzoate [Hurwitz 1964b]; ribonuclease (inactivates) [Hurwitz 1964b]; S-adenosyl-L-homocysteine (product inhibition, reversed by S-adenosylmethionine) [Hurwitz 1964b]; Spleen phosphodiesterase (weak) [Hurwitz 1964b]; Zn2+ [Hurwitz 1964b]; S-adenosyl-L-homocysteine (product inhibition, competitive to S-adenosyl-L-methionine) [Shugart 1979]; structural analogues of S-adenosyl-L-homocysteine (inhibition competitive to S-adenosyl-L-methionine) [Shugart 1979]; S-adenosyl-L-homocysteine (at 0.002 mM 50% inhibition, E. coli MRE 600) [Greenberg 1980, Greenberg 1979]; mature tRNA (weak, competitive inhibitor to methyl-deficient tRNA, non-competitive to S-adenosyl-L-methionine) [Shugart 1978]; S-adenosyl-L-homocysteine (non-competitive to tRNA; product inhibition, competitive to S-adenosyl-L-methionine) [Shugart 1978]; 5-Fluorouracil substituted tRNA (first-order inactivation in the presence of S-adenosyl-L-methionine, potent mechanism-based irreversible inhibition, formation of a stable covalent complex containing enzyme, FUra-tRNA and the methyl group of AdoMet; mechanism of inhibition) [Santi 1987]; p-chloromercuribenzoate (at 2.5 mM, complete inhibition, completely reversed by addition of 5 mM dithiothreitol) [Santi 1987]; S-adenosyl-L-homocysteine (product inhibition, inhibits both methylation and H-exchange reaction) [Santi 1987]; structural analogues of S-adenosyl-L-homocysteine (nitrogen analogue of S-adenosyl-L-methionine AdoMDB inhibits at high concentrations methylation but increases H-exchange reaction) [Santi 1987]; K+ (inhibitory in presence of Mg2+) [Ny 1988]; Na+ (inhibitory in presence of Mg2+) [Ny 1988]; NH4+ (inhibitory in presence of Mg2+) [Ny 1988]; p-chloromercuribenzoate (at 2 mM, complete inhibition) [Ny 1988]; putrescine (inhibition at optimal Mg2+-concentration) [Ny 1988]; S-adenosyl-L-homocysteine (product inhibitor) [Ny 1988]; spermidine (inhibition at optimal Mg2+-concentration) [Ny 1988]; ethylthioadenosine (0.2 mM) [Tscherne 1978]; L-ethionine (selective inhibitor of uracil tRNA methylase, non-competitive to S-adenosyl-L-methionine) [Tscherne 1978]; L-methionine (30 mM, weak) [Tscherne 1978]; not inhibited by alanine, valine, ethionine sulfoxide [Tscherne 1978]; norleucine (30 mM, weak) [Tscherne 1978]; S-adenosyl-L-ethionine (0.6 mM) [Tscherne 1978]; 5-Fluorouracil substituted tRNA (potent inhibitor) [Kealey 1994a, Gu 1994]
Inhibitors (-) in Escherichia coli: 5-Fluorouracil substituted tRNA first-order inactivation in the presence of S-adenosyl-L-methionine, potent mechanism-based irreversible inhibition, formation of a stable covalent complex containing enzyme, FUra-tRNA and the methyl group of AdoMet [Kealey 1994b]; 5-Fluorouracil substituted tRNA [Gu 1996a]; NO2Ura-tRNA (potent mechanism-based inhibitor, competitive with respect to tRNA, can be reversed by dilution into a large excess of tRNA substrate, forms a reversible covalent complex in which Cys-324 of RUMT is linked to the 6-position of NO2-Ura 54 in NO2-Ura-tRNA, mechanism) [Gu 1996a]; 5-Fluorouracil substituted tRNA forms inhibitory stable methylated covalent complex with RUMT [Kealey 1995]; tRNAPhe (inhibits binding of 16S rRNA to RUMT) [Gu 1994]; DNA analog of the T-stem/loop domain (DNA analog of the T-stem/loop domain of yeast tRNAPhe composed of d(A,U,G,C) inhibits the methylation of unfractionated methyl-deficient E. coli tRNA, significant inhibition when the concentration of tDNAPheT is twice that of the tRNA) [Guenther 1994]
Ki in Escherichia coli: 0.02 mM for S-adenosyl-L-homocysteine [Hurwitz 1964b]; 0.0024-0.004 mM for S-adenosyl-L-homocysteine [Shugart 1978]; 0.03-0.1 mM for mature tRNA [Shugart 1978]; 0.001 mM for NO2Ura-tRNA [Gu 1996a]
KM in Escherichia coli: 0.018 mM for S-adenosyl-L-methionine [Hurwitz 1964b]; 0.29 mM for uracil54 in methyl deficient tRNA from E. coli [Hurwitz 1964b]; 0.0011 mM for uracil54 in wheat germ tRNA1-Gly [Greenberg 1980]; 0.0125 mM for S-adenosyl-L-methionine [Greenberg 1980]; 0.002 mM for S-adenosyl-L-methionine [Shugart 1978]; 0.025 mM for methyl deficient tRNA [Shugart 1978]; 0.0008 mM for uracil54 in yeast tRNA1-Phe [Gu 1991]; 0.004 mM for uracil54 in 11mer of the T-arm of E. coli tRNA1-Val [Gu 1991]; 0.005 mM for uracil54 in 17mer of the T-arm of E. coli tRNA1-Val [Gu 1991, Gu 1996b]; 0.00008 mM for uridine54 in tRNA [Ny 1988]; 0.017 mM for S-adenosyl-L-methionine [Ny 1988]; 0.00037 mM for uracil54 in yeast tRNA-Phe [Gu 1996a]; 0.0057 mM for uracil54 in unmodified T-stem/loop domain of yeast tRNA-Phe [Guenther 1994]; 0.0145 mM for DNA analog of the T-stem/loop domain of yeast tRNAPhe [Guenther 1994]; 0.0008 mM for uracil54 in yeast tRNA-Phe [Sengupta 2000, Gu 1996b]; 0.0156 mM for uracil54 in unmodified yeast tRNA-Phe TPsiC-stem and loop heptadecamer [Sengupta 2000]; values for several mutants of yeast tRNAPhe [Gu 1996b]; 0.0028 mM for uracil54 in unmodified E. coli tRNA1-Val [Gu 1996b]; 0.0037 mM for uracil54 in 11mer of the T-arm of E. coli tRNA1-Val [Gu 1996b]
kcat in Escherichia coli: 0.0015 s-1 for uracil54 in 11mer of the T-arm of E. coli tRNA1-Val [Gu 1991, Gu 1996b]; 0.0333 s-1 for uracil54 in 17mer of the T-arm of E. coli tRNA1-Val [Gu 1991, Gu 1996b]; 0.0917 s-1 for uracil54 in yeast tRNA1-Phe [Gu 1991, Gu 1996b]; 0.317 s-1 for uridine54 in tRNA [Ny 1988]; 0.0317 s-1 for uracil54 in yeast tRNA1-Phe [Gu 1996a]; values for several mutants of yeast tRNAPhe [Gu 1996b]; 0.048 s-1 for uracil54 in unmodified E. coli tRNA1-Val [Gu 1996b]
Specific activity in Escherichia coli: 0.0051 µmol/min/mg [Hurwitz 1964a]; 0.0064 µmol/min/mg [Hurwitz 1964b]; 0.0104 µmol/min/mg [Greenberg 1980]; 0.00134 µmol/min/mg [Greenberg 1979]; 0.000167 µmol/min/mg [Shugart 1978]; 0.0034 µmol/min/mg [Santi 1987]; 0.46 µmol/min/mg [Ny 1988]
Localisation in Escherichia coli: soluble [Hurwitz 1964a, Hurwitz 1964b, Greenberg 1980, Greenberg 1979, Ny 1988]
Variants in Escherichia coli: C324A (level of total TrmA-associated peptide 41%, amount of m5U in total tRNA 4%, relative to the levels found in the wild-type) [Urbonavicius 2007]; D299A (level of total TrmA-associated peptide 63%, amount of m5U in total tRNA 1%, relative to the levels found in the wild-type) [Urbonavicius 2007]; E358K (level of total TrmA-associated peptide 59%, amount of m5U in total tRNA 9%, relative to the levels found in the wild-type) [Urbonavicius 2007]; F188A (level of total TrmA-associated peptide 84%, amount of m5U in total tRNA 22%, relative to the levels found in the wild-type) [Urbonavicius 2007]; G220D (level of total TrmA-associated peptide 76%, amount of m5U in total tRNA 2%, relative to the levels found in the wild-type) [Urbonavicius 2007]; G360D (level of total TrmA-associated peptide 53%, amount of m5U in total tRNA 1%, relative to the levels found in the wild-type) [Urbonavicius 2007]; Q190A (level of total TrmA-associated peptide 77%, amount of m5U in total tRNA 14%, relative to the levels found in the wild-type) [Urbonavicius 2007]; R302A (level of total TrmA-associated peptide 82%, amount of m5U in total tRNA 87%, relative to the levels found in the wild-type) [Urbonavicius 2007]; W132C (level of total TrmA-associated peptide 102%, amount of m5U in total tRNA 34%, relative to the levels found in the wild-type) [Urbonavicius 2007]; W202C (level of total TrmA-associated peptide 1%, amount of m5U in total tRNA 15%, relative to the levels found in the wild-type) [Urbonavicius 2007]; E358Q (mutation of the catalytic base Glu-358 to Gln arrests catalysis and allows isolation of the covalent protein-RNA complex for crystallization) [Alian 2008]
Subunits in Escherichia coli: monomer (1 * 42000, SDS-PAGE) [Greenberg 1980]; x * 54000, first TrmA/RNA-complex, x * 62000, second TrmA/RNA-complex, x * 42000, native enzyme form, SDS-PAGE [Gustafsson 1993]; x * 41000, SDS-PAGE [Santi 1987]; monomer (1 * 42000, native protein, additional bands at 32, 41, 48-57 kDa, polypeptides ranging over 48-57 kDa are dependent on the gel system used and refer to the RNA-enzyme complex, SDS-PAGE) [Ny 1988]; x * 42000, SDS-PAGE [Kealey 1994b]
Molecular weight in Escherichia coli: 38000 Da (gel filtration) [Greenberg 1980]; 42000 Da (1 * 42000, SDS-PAGE) [Greenberg 1980]; 42000 Da (native enzyme form, sucrose density gradient centrifugation) [Gustafsson 1993]; 54000 Da (TrmA/RNA complex, sucrose density gradient centrifugation) [Gustafsson 1993]; 62000 Da (x * 54000, first TrmA/RNA-complex, x * 62000, second TrmA/RNA-complex, x * 42000, native enzyme form, SDS-PAGE) [Gustafsson 1993]; 41000 Da (x * 41000, SDS-PAGE) [Santi 1987]; 42000 Da (1 * 42000, native protein, additional bands at 32, 41, 48-57 kDa, polypeptides ranging over 48-57 kDa are dependent on the gel system used and refer to the RNA-enzyme complex, SDS-PAGE) [Ny 1988]; 54000 Da (RNA-enzyme complex: RNA component associated with the 41/42 kDa polypeptide, PAGE) [Ny 1988]; 42000 x * 42000, SDS-PAGE [Kealey 1994b]; 42000 Da (native polypeptide, determined by SDS-PAGE and immunoblotting) [Urbonavicius 2007]; 54000 Da (complex containing a piece of the 3'-end of 16S rRNA) [Urbonavicius 2007]; 62000 Da (during the synthesis of m5U54 a covalent 62 kDa TrmA-tRNA intermediate is formed, determined by SDS-PAGE and immunoblotting) [Urbonavicius 2007]
pH optimum in Escherichia coli: 8.5-9 (triethanolamine buffer) [Hurwitz 1964b]; pI: 4.8, Escherichia coli MRE 600 [Greenberg 1980]; 8.4 [Greenberg 1980, Greenberg 1979]; 9 [Shugart 1978]; pI: 4.7 [Ny 1988]; 8 [Ny 1988]
pH range in Escherichia coli: 7.8-8.8 (25% inhibition of enzyme activity at pH 7.8 and 8.8) [Greenberg 1980]
Temperature optimum in Escherichia coli: 38 °C (assay at) [Hurwitz 1964a]; 30 °C (assay at) [Greenberg 1980, Greenberg 1979, Santi 1987]; 37 °C (assay at) [Gustafsson 1993, Ny 1988, Gu 1994]; 15 °C (assay at) [Gu 1991, Gu 1996a, Guenther 1994, Sengupta 2000, Gu 1996b]; assay at room temperature [Kealey 1991, Kealey 1994b]; 35 °C (assay at) [Tscherne 1978]
Thermal stability in Escherichia coli: 37 °C (2 h, stable) [Ny 1988]
Stability in Escherichia coli: freeze-thawing inactivates [Greenberg 1980]
Storage in Escherichia coli: 0°C, partially purified, 48 h, about 30% loss of activity [Hurwitz 1964a]; 0°C, purified, 6 months, stable [Hurwitz 1964a]; -70°C, at least 6 months, stable [Greenberg 1980, Greenberg 1979]; -85°C, several months, stable [Shugart 1978]; 4°C, crude extract, 10 mM potassium phosphate, pH 7, 1 mM EDTA, 0.1 mM dithiothreitol, 10% v/v ethylene glycol, 0.02% sodium azide, 7 days, 10% loss of activity [Ny 1988]
Crystal structure in Escherichia coli: the structure of Escherichia coli E358Q 5-methyluridine 54 tRNA methyltransferase, in a covalent complex with a 19 nt T arm analog, is solved to 2.4 A resolution [Alian 2008]
Cloning in Escherichia coli: trmA gene encodes enzyme, gene is essential for the organism [Gustafsson 1993, Kealey 1994a, Gu 1994]; hybrid plasmid carrying trmA gene encoding enzyme is used to amplify enzyme production, trmA gene is sequenced [Ny 1988]; trmA gene encoding for RUMT is cloned into a pET vector and transformed into Escherichia coli BL21 (DE3) cells, extremely high-level expression system Escherichia coli [Kealey 1994b]; trmA gene is cloned under control of the inducible lac promoter, DH5alpha [Sengupta 2000]; the plasmids pGP100, pDM4, pKD4 and pKD46 are used for the construction of the mutants [Urbonavicius 2007]; into the pET28b expression vector [Alian 2008]
Purification in Escherichia coli: partial [Hurwitz 1964a, Shugart 1978]; polyethyleneimine precipitation, phosphocellulose and affinity chromatography [Greenberg 1980]; affinity elution and hydroxylapatite chromatography [Greenberg 1979]; 3 enzyme forms [Gustafsson 1993]; 5800fold purification [Ny 1988]; rapid purification scheme [Kealey 1994b]; the His6 tag protein is purified using a Talon column, the tag is cleaved by thrombin, thrombin is removed by passage over a benzamidine column [Alian 2008]

Enzyme: EC 2.1.1.35: tRNA (uracil54-C5)-methyltransferase.
Class: Transferases > Transferring one-carbon groups > Methyltransferases
Synonyms: 5-methyluridine 54 tRNA methyltransferase, m5U 54 tRNA methyltransferase, m5U 54 tRNA MTase, m5U methyltransferase, m5U-methyltransferase, methyltransferase, transfer ribonucleate uracil 5-, PAB0719, PAB0719 enzyme, PabTrmU54, ribothymidyl synthase, rTase, RumA, RumA-type tRNA(uracil-54, C5)-methyltransferase, RUMT, S-adenosyl-L-methionine-dependent tRNA (uracil-54, C5)-methyltransferase, transfer RNA uracil 5-methyltransferase, transfer RNA uracil methylase, TrmA, tRNA (uracil-54, C5)-methyltransferase, tRNA uracil 5-methyltransferase, tRNA(m5U54)methyltransferase, tRNA(uracil-5-)methyltransferase
Protein in Escherichia coli: studied in [Hurwitz 1964a, Hurwitz 1964b, Shugart 1979, Shugart 1978, Santi 1987, Gu 1991, Kealey 1991, Kealey 1994a, Kealey 1994b, Gu 1996a, Kealey 1995, Gu 1994, Guenther 1994, Sengupta 2000, Gu 1996b, Urbonavicius 2007]; MRE 600 [Greenberg 1980, Greenberg 1979]; 3 enzyme forms: native protein and 2 different TrmA/RNA complexes [Gustafsson 1993]; native enzyme, may be in 2 forms of 41 and 42 kDa, and TrmA/RNA complex [Ny 1988]; strains B and M3S [Tscherne 1978]; trmA (P23003) [Alian 2008]

References:
[Hurwitz 1964a] Hurwitz, J.; Gold, M.; Anders, M. The enzymatic methylation of ribonucleic acid and deoxyribonucleic acid. III. Purification of soluble ribonucleic acid-methylating enzymes (1964), J. Biol. Chem., 239, 3462-3473.
[Hurwitz 1964b] Hurwitz, J.; Gold, M.; Anders, M. The enzymatic methylation of ribonucleic acid and deoxyribonucleic acid. IV. The properties of the soluble ribonucleic acid-methylating enzymes (1964), J. Biol. Chem., 239, 3474-3482.
[Shugart 1979] Shugart, L.; Chastain, B. Escherichia coli tRNA (uracil-5-)-methyltransferase: Inhibition by analogues of adenosylhomocysteine (1979), Enzyme, 24, 353-357.
[Greenberg 1980] Greenberg, R.; Dudock, B. Isolation and characterization of m5U-methyltransferase from Escherichia coli (1980), J. Biol. Chem., 255, 8296-8302.
[Greenberg 1979] Greenberg, R.; Dudock, B. Bacterial tRNA methyltransferases (1979), Methods Enzymol., 59, 190-203.
[Gustafsson 1993] Gustafsson, C.; Björk, G.R. The tRNA-(m5U54)-methyltransferase of Escherichia coli is present in two forms in vivo, one of which is present as bound to tRNA and to a 3-end fragment of 16S rRNA (1993), J. Biol. Chem., 268, 1326-1331.
[Shugart 1978] Shugart, L. Kinetic studies of Escherichia coli transfer RNA (uracil-5-)-methyltransferase (1978), Biochemistry, 17, 1068-1072.
[Santi 1987] Santi, D.V.; Hardy, L.W. Catalytic mechanism and inhibition of tRNA (uracil-5-)methyltransferase: Evidence for covalent catalysis (1987), Biochemistry, 26, 8599-8606.
[Gu 1991] Gu, X.; Santi, D.V. The T-arm of tRNA is a substrate for tRNA (m5U54)-methyltransferase (1991), Biochemistry, 30, 2999-3002.
[Ny 1988] Ny, T.; Lindström, P.H.R.; Hagervall, T.G.; Björk, G.R. Purification of transfer RNA (m5U54)-methyltransferase from Escherichia coli. Association with RNA (1988), Eur. J. Biochem., 177, 467-475.
[Kealey 1991] Kealey, J.T.; Lee, S.; Floss, H.G.; Santi, D.V. Stereochemistry of methyl transfer catalyzed by tRNA (m5U54)-methyltransferase--evidence for a single displacement mechanism (1991), Nucleic Acids Res., 19, 6465-6468.
[Tscherne 1978] Tscherne, J.S.; Wainfan, E. Selective inhibition of uracil tRNA methylases of E. coli by ethionine (1978), Nucleic Acids Res., 5, 451-461.
[Kealey 1994a] Kealey, J.T.; Gu, X.; Santi, D.V. Enzymatic mechanism of tRNA (m5U54)methyltransferase (1994), Biochimie, 76, 1133-1142.
[Kealey 1994b] Kealey, J.T.; Santi, D.V. High-level expression and rapid purification of tRNA (m5U54)-methyltransferase (1994), Protein Expr. Purif., 5, 149-152.
[Gu 1996a] Gu, X.; Matsuda, A.; Ivanetich, K.M.; Santi, D.V. Interaction of tRNA (uracil-5-)-methyltransferase with NO2Ura-tRNA (1996), Nucleic Acids Res., 24, 1059-1064.
[Kealey 1995] Kealey, J.T.; Santi, D.V. Stereochemistry of tRNA(m5U54)-methyltransferase catalysis: 19F NMR spectroscopy of an enzyme-FUraRNA covalent complex (1995), Biochemistry, 34, 2441-2446.
[Gu 1994] Gu, X.; Ofengand, J.; Santi, D.V. In vitro methylation of Escherichia coli 16S rRNA by tRNA (m5U54)-methyltransferase (1994), Biochemistry, 33, 2255-2261.
[Guenther 1994] Guenther, R.H.; Bakal, R.S.; Forrest, B.; Chen, Y.; Sengupta, R.; Nawrot, B.; Sochacka, E.; Jankowska, J.; Kraszewski, A.; Malkiewicz, A.; Agris, P.F. Aminoacyl-tRNA synthetase and U54 methyltransferase recognize conformations of the yeast tRNAPhe anticodon and T stem/loop domain (1994), Biochimie, 76, 1143-1151.
[Sengupta 2000] Sengupta, R.; Vainauskas, S.; Yarian, C.; Sochacka, E.; Malkiewicz, A.; Guenther, R.H.; Koshlap, K.M.; Agris, P.F. Modified constructs of the tRNA TPsiC domain to probe substrate conformational requirements of m1A58 and m5U54 tRNA methyltransferases (2000), Nucleic Acids Res., 28, 1374-1380.
[Gu 1996b] Gu, X.; Ivanetich, K.M.; Santi, D.V. Recognition of the T-arm of tRNA by tRNA (m5U54)-methyltransferase is not sequence specific (1996), Biochemistry, 35, 11652-11659.
[Urbonavicius 2007] Urbonavicius, J.; Jaeger, G.; Bjoerk, G.R. Amino acid residues of the Escherichia coli tRNA(m5U54)methyltransferase (TrmA) critical for stability, covalent binding of tRNA and enzymatic activity (2007), Nucleic Acids Res., 35, 3297-3305.
[Alian 2008] Alian, A.; Lee, T.T.; Griner, S.L.; Stroud, R.M.; Finer-Moore, J. Structure of a TrmA-RNA complex: A consensus RNA fold contributes to substrate selectivity and catalysis in m5U methyltransferases (2008), Proc. Natl. Acad. Sci. USA, 105, 6876-6881.